Caption: The cell surface death receptor is activated through an exogenous pathway. The cytochrome C of the mitochondria where mitochondria outer membrane permeability occurs enters the cytoplasm. The two pathways together activate caspase-3 to cause apoptosis. mtRNA can also independently cause apoptosis through the NF-κB pathway and the cGAS-STING pathway. When the permeability of mitochondria is increased, the mitochondria will be induced to release apoptosis-inducing factors (AIF). AIF released into the cytoplasm or nucleus will destroy DNA together with ROS and trigger cell apoptosis.
Paper: Mitochondria Related Cell Death Modalities and Disease. Chuwen Tian, et al. Front Cell Dev Biol. 2022;10:832356. PMC8935059, F2
Pathway figure: Mitochondria Related Cell Death Modalities and Disease
